Reaction: thioredoxin disulfide (MNXM729076) + 2 H2O (WATER) = H2O2 (MNXM732620) + Thioredoxin (MNXM741334)
Not balanced or not checked.

The same reaction in each source database:
- BiGG: 2 H2O H2O + Oxidized thioredoxin = Hydrogen peroxide + Reduced thioredoxin

Names: Hydrogen peroxide reductase (thioredoxin); Hydrogen peroxide reductase thioredoxin mitochondrial; Thioredoxin nuclear irreversible; Hydrogen peroxide reductase thioredoxin peroxisomal; versatile peroxidase
EC numbers: 1.11.1.15 (Transferred entry: 1.11.1.24, 1.11.1.25, 1.11.1.26, 1.11.1.27, 1.11.1.28 and 1.11.1.29); 1.11.1.16 (versatile peroxidase)
Source identifiers: BiGG THIORDXi, BiGG THIORDXm, BiGG THIORDXni, BiGG THIORDXp
MetaNetX MNXR146538
